MNXR199072: reaction in the MetaNetX namespace

Reaction: 2-oxoglutarate (MNXM1368744) + UDP-AATGal (MNXM1566045) = L-glutamate (MNXM741173) + UDP-2-acetamido-2,6-dideoxy-alpha-D-xylo-hex-4-ulose (MNXM741286)
Not balanced or not checked.
Compounds:
- 2-oxoglutarate (MNXM1368744; chebi:16810), C5H4O5, charge -2, SMILES O=C([O-])CCC(=O)C(=O)[O-]
- UDP-AATGal (MNXM1566045; keggG:G13194)
- L-glutamate (MNXM741173; chebi:29985), C5H8NO4, charge -1, SMILES [NH3+][C@@H](CCC(=O)[O-])C(=O)[O-]
- UDP-2-acetamido-2,6-dideoxy-alpha-D-xylo-hex-4-ulose (MNXM741286; chebi:62375), C17H23N3O16P2, charge -2, SMILES CC(=O)N[C@H]1[C@@H](OP(=O)([O-])OP(=O)([O-])OC[C@H]2O[C@@H](N3C=CC(=O)NC3=O)[C@H](O)[C@@H]2O)O[C@H](C)C(=O)[C@@H]1O
EC numbers: 2.6.1.-

The same reaction in each source database:
- KEGG R12906: UDP-2-acetamido-4-dehydro-2,6-dideoxyglucose + L-Glutamate <=> UDP-AATGal + 2-Oxoglutarate
